Organism: Homo sapiens
Source: DisGeNet, disease

Members (67):
1. ADCY5, ADCYAP1, ADORA2A, ADRB2, AGT, AKT1, AQP2, ATF3, AVP, AVPR2, BDKRB2, CAT, CBR1, CS, CYP2C9, DMD, EDN1, EPG5, EPO, FAS, FASLG, GRK2, HGF, HSPD1, HSPE1, IL1A, IL1B, IL4, IL6, ITGB1, LDHA, LPL, MAP3K5, MAPK1, MAPK11, MAPK14, MAPK3, MYBPC3, MYOT, NDUFS2, NDUFV2, NPPB, OLR1, PARP1, PDK2, PLN, POMC, PPARD, PPP1R1A, PRKAA2
2. PRKCE, PTGS1, PTGS2, RHOJ, SCO2, SGCB, SGCD, SOD2, STAT3, THPO, TLR2, TMEM70, TNF, TNNI3, TNNT2, TRIM63, YWHAH

Category: Cardiomyopathies